Organism: Homo sapiens
Cofactors: 2 Fe3+

Subunits:
Ribonucleoside-diphosphate reductase large subunit (RRM1, UniProt P23921), EC 1.17.4.1. Provides the precursors necessary for DNA synthesis. Catalyzes the biosynthesis of deoxyribonucleotides from the corresponding ribonucleotides.
Ribonucleoside-diphosphate reductase subunit M2 B (RRM2B, UniProt Q7LG56), EC 1.17.4.1. Plays a pivotal role in cell survival by repairing damaged DNA in a p53/TP53-dependent manner. Supplies deoxyribonucleotides for DNA repair in cells arrested at G1 or G2. Contains an iron-tyrosyl free radical center required for catalysis. Forms an active ribonucleotide reductase (RNR) complex with RRM1 which is expressed both in resting and proliferating cells in response to DNA damage.

Enzyme or complex: Ribonucleoside-diphosphate reductase 2